Pathway figure: Current model for how environmental lipids modulate TbACC
Paper: Regulation of Trypanosoma brucei Acetyl Coenzyme A Carboxylase by Environmental Lipids. Sunayan S. Ray, et al. mSphere. 2018 Jul-Aug;3(4):e00164-18. PMC6041502, F5
Possible Homo sapiens genes, matched automatically to the figure's text: FAS, ACACB, ACACA

Caption: Current model for how environmental lipids modulate TbACC. Environmental lipids activate a kinase signaling pathway that leads to the phosphorylation and inactivation of TbACC. Environmental lipids also increase TbACC protein expression through repression of TbACC mRNA translation and/or stimulation of protein degradation. Lipids may regulate TbACC activity and expression directly or through the action of a lipid sensor. In addition, lipids may coordinately control TbACC protein levels and activity via the same kinase signaling pathway, or TbACC protein and activity may be regulated by distinct mechanisms. FAS, fatty acid synthesis.
